Pathway: GMP biosynthesis via salvage pathway
Organism: Haemophilus influenzae (strain 86-028NP)

Class: Purine metabolism

Sub-pathway: GMP from guanine
Step 1 of 1: Xanthine-guanine phosphoribosyltransferase 1, gene gpt1 (NTHI0796), UniProt Q4QMP2, EC 2.4.2.-, 2.4.2.22
  guanine + 5-phospho-alpha-D-ribose 1-diphosphate => GMP + diphosphate [RHEA:25424]
  xanthine + 5-phospho-alpha-D-ribose 1-diphosphate => XMP + diphosphate [RHEA:10800]
  hypoxanthine + 5-phospho-alpha-D-ribose 1-diphosphate => IMP + diphosphate [RHEA:17973]
  Cofactors: Mg(2+)
  Location: Cell inner membrane; Peripheral membrane protein
  Evidence for the pathway: by sequence model
Step 1 of 1: Xanthine-guanine phosphoribosyltransferase 2, gene gpt2 (NTHI0814), UniProt Q4QMM6, EC 2.4.2.-, 2.4.2.22
  guanine + 5-phospho-alpha-D-ribose 1-diphosphate => GMP + diphosphate [RHEA:25424]
  xanthine + 5-phospho-alpha-D-ribose 1-diphosphate => XMP + diphosphate [RHEA:10800]
  hypoxanthine + 5-phospho-alpha-D-ribose 1-diphosphate => IMP + diphosphate [RHEA:17973]
  Cofactors: Mg(2+)
  Location: Cell inner membrane; Peripheral membrane protein
  Evidence for the pathway: by sequence model
